Reaction: Na+ + Betaine <-> Na+ + Betaine (SABIO-RK)

Rhizobium meliloti: enzyme, betS (G3XCN6). Source: BetS is a major glycine betaine/proline betaine transporter required for early osmotic adjustment in Sinorhizobium meliloti (PMID 11976294).
  - Betaine + Na+ => Betaine + Na+; rate law Michaelis-Menten; recombinant; 37 °C; Vmax 6.833e-07 ± 8.333e-08 mol s^-1 g^-1, Km(Betaine) 1.6e-05 ± 2e-06 M, concentration(Betaine) 1e-06 to 0.0001 M